Relations of Homo sapiens STXBP3 in Comparative Toxicogenomics Database, through Pathway Commons
This database curates links between chemicals and genes. Its gene-to-gene pairs are inferred by rule, often only because both genes are linked to the same chemical, so the cited papers may not show a direct effect.

STXBP3 catalyses a step that follows the step catalysed by CAT [PMID 11435997, 18556422]; HTR1D [PMID 17203304, 18556422]; ITGB3 [PMID 16724005, 17203304, 18556422]; MAOA [PMID 18405062, 18556422]; PARP1 [PMID 18556422, 21990073]; SLC6A4 [PMID 17203304, 18556422]; TPH1 [PMID 17203304, 18405062, 18556422].
STXBP3 has its state changed by AQP7 [PMID 11972053, 32406909]; AQP9 [PMID 11972053, 19341753, 32406909]; AS3MT [PMID 28537708, 32406909]; CTSL [PMID 23968587, 32406909]; GSTO1 [PMID 16930657, 32406909]; PNP [PMID 12928150, 19248796, 32406909]; SLCO1B1 [PMID 16479312, 32406909].
STXBP3 is affected by (-)-epigallocatechin 3-gallate [PMID 22079256]; 2,4-dibromophenyl 2,4,6-tribromophenyl ether [PMID 31675489]; 3,3',5,5'-tetrabromobisphenol A [PMID 31675489]; 4,4'-sulfonyldiphenol [PMID 27685785, 31601247, 34186270]; Bisphenol B [PMID 34186270]; Nicotine [PMID 16949557]; aflatoxin B1 [PMID 20106945]; aristolochic acid A [PMID 33212167]; arsenite(3-) [PMID 32406909]; bisphenol A [PMID 28739533, 31675489]; bisphenol F [PMID 34186270]; cisplatin [PMID 27392435]; decabromodiphenyl ether [PMID 31675489]; dicrotophos [PMID 28302478]; ethyl methanesulfonate [PMID 23649840]; formaldehyde [PMID 23649840]; ivermectin [PMID 32959892]; methyl methanesulfonate [PMID 23649840]; paracetamol [PMID 22230336]; perfluorooctane-1-sulfonic acid [PMID 27153767, 37528559]; potassium chromate [PMID 22079256]; sodium arsenite [PMID 29319823]; valproic acid [PMID 23179753, 29154799].
STXBP3 is in a complex with G3BP1.